One subsystem of iCstr1054FB23 (BioModels MODEL2304270001), a genome-scale metabolic model of Corynebacterium striatum: 12 reactions and 11 genes.

1. Acetyl-CoA C-acetyltransferase, EC 2.3.1.9
   2 Acetyl-CoA ⇌ Acetoacetyl-CoA + CoA  (default)
   Genes: I6I11_08690 or I6I11_12565 or I6I11_00340

2. 1-deoxy-D-xylulose 5-phosphate synthase, EC 2.2.1.7
   Glyceraldehyde 3-phosphate + H+ + Pyruvate → CO2 + 1-deoxy-D-xylulose 5-phosphate  (default)
   Genes: I6I11_03350

3. 1-deoxy-D-xylulose reductoisomerase, EC 1.1.1.267
   1-deoxy-D-xylulose 5-phosphate + H+ + NADPH → 2-C-methyl-D-erythritol 4-phosphate + NADP+  (default)
   Genes: I6I11_04115

4. 2-C-methyl-D-erythritol 4-phosphate cytidylyltransferase, EC 2.7.7.60
   2-C-methyl-D-erythritol 4-phosphate + CTP + H+ → 4-(cytidine 5'-diphospho)-2-C-methyl-D-erythritol + Diphosphate  (default)
   Genes: I6I11_06900

5. 4-(cytidine 5'-diphospho)-2-C-methyl-D-erythritol kinase, EC 2.7.1.148
   4-(cytidine 5'-diphospho)-2-C-methyl-D-erythritol + ATP → 2-phospho-4-(cytidine 5'-diphospho)-2-C-methyl-D-erythritol + ADP + H+  (default)
   Genes: I6I11_00235

6. 2-C-methyl-D-erythritol 2,4-cyclodiphosphate synthase, EC 4.6.1.12
   2-phospho-4-(cytidine 5'-diphospho)-2-C-methyl-D-erythritol → 2-C-methyl-D-erythritol 2,4-cyclodiphosphate + CMP  (default)
   Genes: I6I11_06895

7. Isopentenyl-diphosphate D-isomerase, EC 5.3.3.2
   Isopentenyl diphosphate ⇌ Dimethylallyl diphosphate  (default)
   Genes: I6I11_05545

8. Dimethylallyltranstransferase, EC 2.5.1.1
   Dimethylallyl diphosphate + Isopentenyl diphosphate → Geranyl diphosphate + Diphosphate  (default)
   Genes: I6I11_04735

9. Geranyltranstransferase, EC 2.5.1.10
   Geranyl diphosphate + Isopentenyl diphosphate → Farnesyl diphosphate + Diphosphate  (default)
   Genes: I6I11_00650

10. Decaprenyl synthase, EC 2.5.1.91
   Farnesyl diphosphate + 7 Isopentenyl diphosphate → All trans Decaprenyl diphosphate + 7 Diphosphate  (default)

11. Farnesyltranstransferase, EC 2.5.1.29
   Farnesyl diphosphate + Isopentenyl diphosphate → Geranylgeranyl diphosphate + Diphosphate  (default)
   Genes: I6I11_04735

12. Octaprenyl pyrophosphate synthase, EC 2.5.1.90
   Farnesyl diphosphate + 5 Isopentenyl diphosphate + H+ → All-trans-Octaprenyl diphosphate + 5 Diphosphate  (default)

Subsystem: Terpenoid backbone biosynthesis